MNXR199369: reaction in the MetaNetX namespace

Reaction: L-lysine + a reduced two electron carrier + O2 = (5R)-5-hydroxy-L-lysine + Acceptor + H2O
Not balanced or not checked.

The same reaction in each source database:
- MetaCyc RXN-22526: L-lysine + dioxygen + a reduced two electron carrier => 5-hydroxy-L-lysine + H2O + an oxidized electron carrier
